2-acetamidoethanethiol
Homo sapiens, Comparative Toxicogenomics Database, MeSH C023704

2-acetamidoethanethiol analog results in decreased phosphorylation of protein:
- EGFR, ERBB3 (PMID 20058253)

Interactions in context:
- 2-acetamidoethanethiol analog results in decreased activity of and results in decreased phosphorylation of ERBB2 protein (PMID 20058253)
